MetaCyc pathway: glycolate degradation II

1 reaction in ModelSEED biochemistry, ordered through shared intermediates.

1. rxn23730 | RXN-1744.c | H+ + 6 Glycolate => 4 H2O + 2 CO2 + Acetate + 2 Succinate

Classes: Fermentation to Short-Chain Fatty Acids; ; Generation of Precursor Metabolite and Energy